SINHCAF: pathway-derived functional interactions
Reactome functional interaction network. Organism: Homo sapiens.

- SINHCAF is acted on by [expression control] TAF1.